trehalose degradation II (trehalase) (PWY0-1182)

Organism: Pseudomonas aeruginosa PAO1
Source: PAMDB

Proteins:
Periplasmic trehalase (treA, PA2416); Glucokinase (glk, PA3193)

Metabolites:
ATP; beta-D-glucose+6-phosphate; ADP; H+; H2O; alpha,alpha-trehalose; beta-D-glucose; alpha-D-glucose